A human disease entry

Genes
ACSF3 (acyl-CoA synthetase family member 3)

Pathways
Valine, leucine and isoleucine degradation (hsa00280)
Fatty acid biosynthesis (hsa00061)

This disease is Combined malonic and methylmalonic aciduria.
KEGG disease H02109
Category: Inherited metabolic disorder

Combined malonic and methylmalonic aciduria (CMAMMA) is a rare recessive inborn error of metabolism characterised by elevations of urine malonic acid and methylmalonic acid. Unlike classic phenotype of methylmalonic acidemia, malonyl-CoA decarboxylase activity is normal. Mutations in ACSF3 have been identified as a cause of CMAMMA. ACSF3 encodes an enzyme that catalyzes the initial reaction in intramitochondrial fatty acid synthesis.

Classification
Human diseases in ICD-11 classification > 05 Endocrine, nutritional or metabolic diseases > Metabolic disorders > Inborn errors of metabolism > 5C50  Inborn errors of amino acid or other organic acid metabolism

Cross-references
ICD-11: 5C50.EY
MeSH: C580002
OMIM: 614265

References
Sloan JL et al. Exome sequencing identifies ACSF3 as a cause of combined malonic and methylmalonic aciduria. Nat Genet 43:883-6 (2011) doi:10.1038/ng.908
Alfares A et al. Combined malonic and methylmalonic aciduria: exome sequencing reveals mutations in the ACSF3 gene in patients with a non-classic phenotype. J Med Genet 48:602-5 (2011) doi:10.1136/jmedgenet-2011-100230
